Hexose metabolism in Kluyveromyces lactis (strain ATCC 8585 / CBS 2359 / DSM 70799 / NBRC 1267 / NRRL Y-1140 / WM37) (Yeast) (Candida sphaerica)

Class: Carbohydrate metabolism

Member: Bifunctional protein GAL10, gene GAL10 (KLLA0F08415g), UniProt P09609, EC 5.1.3.2, 5.1.3.3
  UDP-alpha-D-glucose = UDP-alpha-D-galactose [RHEA:22168]
  alpha-D-glucose = beta-D-glucose [RHEA:10264]
  Cofactors: NAD(+)
  Function: Mutarotase converts alpha-aldose to the beta-anomer. It is active on D-glucose, L-arabinose, D-xylose, D-galactose, maltose and lactose (By similarity).
Member: Glucokinase-1, gene GLK1 (KLLA0C01155g), UniProt Q6CUZ3, EC 2.7.1.2, 2.7.1.1
  D-glucose + ATP => D-glucose 6-phosphate + ADP + H(+) [RHEA:17825] PMID:17573926
  a D-hexose + ATP => a D-hexose 6-phosphate + ADP + H(+) [RHEA:22740] PMID:17573926
  D-mannose + ATP => D-mannose 6-phosphate + ADP + H(+) [RHEA:11028] PMID:17573926
  Function: Glukokinase specific for aldohexoses. Phosphorylates glucose and mannose, but not fructose.
  Evidence for the pathway: experimental (PMID:17573926)
Member: Hexokinase, gene RAG5 (KLLA0D11352g), UniProt P33284, EC 2.7.1.1
  a D-hexose + ATP => a D-hexose 6-phosphate + ADP + H(+) [RHEA:22740] PMID:12882981
  D-fructose + ATP => D-fructose 6-phosphate + ADP + H(+) [RHEA:16125] PMID:12882981
  D-glucose + ATP = D-glucose 6-phosphate + ADP + H(+) [RHEA:17825] PMID:12882981
  Function: Catalyzes the phosphorylation of hexose, such as D-glucose and D-fructose, to hexose 6-phosphate (D-glucose 6-phosphate and D-fructose 6-phosphate, respectively) (PubMed:12882981). Has higher affinity for D-glucose (PubMed:12882981). Mediates the initial step of glycolysis by catalyzing phosphorylation of D-glucose to D-glucose 6-phosphate (PubMed:12882981).
  Evidence for the pathway: curator inference (PMID:12882981)
